DUMP biosynthesis in Histophilus somni (strain 129Pt) (Haemophilus somnus)

Class: Pyrimidine metabolism

Sub-pathway: dUMP from dCTP (dUTP route)
Step 1 of 2: dCTP deaminase, gene dcd (HS_0645), UniProt Q0I2Y8, EC 3.5.4.13
  dCTP + H2O + H(+) = dUTP + NH4(+) [RHEA:22680]
  Evidence for the pathway: by sequence model
Step 2 of 2: Deoxyuridine 5'-triphosphate nucleotidohydrolase, gene dut (HS_0142), UniProt Q0I0Y1, EC 3.6.1.23
  dUTP + H2O = dUMP + diphosphate + H(+) [RHEA:10248]
  Cofactors: Mg(2+)
  Evidence for the pathway: by sequence model
